RNASE-R-DEGRADATION-SUBSTRATE-RNA (cpd37134) in ModelSEED biochemistry

Synonyms: RNase R degradation substrate RNA

MetaCyc RNASE-R-DEGRADATION-SUBSTRATE-RNA

Consumed in:
- 2 H2O + RNASE-R-DEGRADATION-SUBSTRATE-RNA <=> 5'-Phosphodinucleotide + 2 Nucleoside-Monophosphates (rxn48036)
- H2O + RNASE-R-DEGRADATION-SUBSTRATE-RNA <=> 5'-Phosphodinucleotide + Nucleoside-Monophosphates (rxn59812)